MNXR181544: alcohol dehydrogenase [NAD(P)+]

Reaction: palustradiene-diol + NADP(+) = crocetin dialdehyde + NADPH
Not balanced or not checked.
EC numbers: 1.1.1.71 (alcohol dehydrogenase [NAD(P)(+)])

The same reaction in each source database:
- ModelSEED rxn36218 (alcohol dehydrogenase [NAD(P)+]; ALCOHOL-DEHYDROGENASE-NADP+-RXN.c.metaexp.CPD-8660_CPD-8715_NADP_NADPH; alcohol dehydrogenase [NAD(P)]; alcohol:NAD(P)+ oxidoreductase; aldehyde reductase (NADPH/NADH); retinal reductase): NADP + palustradiene-diol = NADPH + 7 H+ + Crocetin dialdehyde
